Organism: Bacillus subtilis 168
Source: SubtiWiki

Genes in order:
1. ybfI (BSU_02220): unknown
2. ybfH (BSU_02210): unknown

Operon: ybfI to ybfH operon
